Organism: Homo sapiens
Source: PhosphoSitePlus regulatory sites

Modified sites with a known effect (1):
- S356 phosphorylation: YALVKAKsVDEIAKI | function: phosphorylation | process: apoptosis, induced | note: decreases HSP27 phosphorylation | PMID 32570757

Protein: FAM83G (scaffolding CK1 anchoring protein G)
UniProt: A6ND36
